aldehydo-octose 8-phosphate (cpd34804) in ModelSEED biochemistry

formula C8H15O11P, charge -2, mass 318.174; SMILES O=C[C@H](O)[C@@H](O)[C@H](O)[C@H](O)[C@H](O)[C@H](O)COP(=O)([O-])[O-]; InChIKey GFOXCVINSMGWST-RIVGTQPSSA-L

MetaCyc CPD-17015

Formed in:
- D-glycero-D-altro-octulose 8-phosphate <=> aldehydo-octose 8-phosphate (rxn47213)
Consumed in:
- aldehydo-octose 8-phosphate <=> D-erythro-D-gluco-octose 8-phosphate (rxn44934)